CCL17: pathway-derived functional interactions
Reactome functional interaction network. Organism: Homo sapiens.

- CCL17 is acted on by [expression control] TFAP2A.
- CCL17 is functionally linked, without direction, to [same complex, shared input] ACKR2.